SLC52A2 (Homo sapiens): relations recorded in Comparative Toxicogenomics Database
Pathway Commons computed the links between genes from records about chemicals. Many just mean that two genes share a chemical or a treatment in the cited papers.

SLC52A2 has its expression controlled by PIK3CA [PMID 20453058].
SLC52A2 is affected by 17beta-estradiol [PMID 22574217, 31614463]; 2-methylcholine [PMID 21179406]; Resveratrol [PMID 23557933]; acrolein [PMID 32699268]; aflatoxin B1 [PMID 22100608]; alpha-pinene [PMID 32699268]; benzo[a]pyrene [PMID 32234424]; benzo[a]pyrene diol epoxide I [PMID 20018196]; bisphenol A [PMID 22576693, 25181051, 29275510, 30816183, 30903817]; cadmium atom [PMID 35301059]; cyclosporin A [PMID 20106945]; ozone [PMID 32699268]; paracetamol [PMID 29067470, 33387578]; temozolomide [PMID 31758290]; tunicamycin [PMID 22378314, 29453283]; valproic acid [PMID 23179753, 29154799]; volatile organic compound [PMID 32699268].